TC 4.A: Phosphotransfer-driven Group Translocators

PEP-dependent, phosphoryl transfer-driven group translocators of the bacterial phosphoenolpyruvate:sugar phosphotransferase system are the best characterized group translocators included in TC category 4. The product of the reaction, derived from extracellular sugar, is a cytoplasmic sugar-phosphate. The enzymatic constituents, catalyzing sugar phosphorylation, are superimposed on the transport process in a tightly coupled process. The PTS is also involved in regulation and chemotaxis (Barabote & Saier et al., 2005;     Lengeler & Jahreis et al., 2009).

4.A.1  The PTS Glucose-Glucoside (Glc) Family
4.A.2  The PTS Fructose-Mannitol (Fru) Family
4.A.3  The PTS Lactose-N,N'-Diacetylchitobiose-β-glucoside (Lac) Family
4.A.4  The PTS Glucitol (Gut) Family
4.A.5  The PTS Galactitol (Gat) Family
4.A.6  The PTS Mannose-Fructose-Sorbose (Man) Family
4.A.7  The PTS L-Ascorbate (L-Asc) Family